A drug group

Class
* Hormonal agent
* DG01590  Androgen receptor agonist
* DG01605  Anabolic steroid

This drug group is Methandriol.
KEGG drug group DG01276

Members
* D08196  Methandriol (INN)
* D08197  Methandriol dipropionate
